Organism: Thermomicrobium roseum (strain ATCC 27502 / DSM 5159 / P-2)

Sub-pathway: isopentenyl diphosphate from 1-deoxy-D-xylulose 5-phosphate
Step 1 of 6: 1-deoxy-D-xylulose 5-phosphate reductoisomerase, gene dxr (trd_1005), UniProt B9L006, EC 1.1.1.267
  1-deoxy-D-xylulose 5-phosphate + NADPH + H(+) => 2-C-methyl-D-erythritol 4-phosphate + NADP(+) [RHEA:13717]
  Cofactors: Mg(2+), Mn(2+)
  Evidence for the pathway: by sequence model

Pathway: isopentenyl diphosphate biosynthesis via DXP pathway (isoprenoid biosynthesis) in Thermomicrobium roseum (strain ATCC 27502 / DSM 5159 / P-2).
